TUBB1P2 (tubulin, beta 1 pseudogene 2)
Signalling relations curated in SPIKE. Organism: Homo sapiens.

Member of: Tubulin beta (family)